Organism: Salmonella paratyphi B (strain ATCC BAA-1250 / SPB7)

Member: Fatty acid oxidation complex subunit alpha, gene fadB (SPAB_04939), UniProt A9MYB0, EC 4.2.1.17, 5.1.2.3, 5.3.3.8, 1.1.1.35
  a (3S)-3-hydroxyacyl-CoA + NAD(+) = a 3-oxoacyl-CoA + NADH + H(+) [RHEA:22432]
  a (3S)-3-hydroxyacyl-CoA = a (2E)-enoyl-CoA + H2O [RHEA:16105]
  a 4-saturated-(3S)-3-hydroxyacyl-CoA = a (3E)-enoyl-CoA + H2O [RHEA:20724]
  (3S)-3-hydroxybutanoyl-CoA = (3R)-3-hydroxybutanoyl-CoA [RHEA:21760]
  a (3Z)-enoyl-CoA = a 4-saturated (2E)-enoyl-CoA [RHEA:45900]
  a (3E)-enoyl-CoA = a 4-saturated (2E)-enoyl-CoA [RHEA:45228]
  Evidence for the pathway: by sequence model
Member: 3-ketoacyl-CoA thiolase, gene fadI (SPAB_00578), UniProt A9N452, EC 2.3.1.16
  an acyl-CoA + acetyl-CoA = a 3-oxoacyl-CoA + CoA [RHEA:21564]
  Location: Cytoplasm
  Function: Catalyzes the final step of fatty acid oxidation in which acetyl-CoA is released and the CoA ester of a fatty acid two carbons shorter is formed.
  Evidence for the pathway: by sequence model
Member: Fatty acid oxidation complex subunit alpha, gene fadJ (SPAB_00579), UniProt A9N453, EC 4.2.1.17, 5.1.2.3, 1.1.1.35
  a (3S)-3-hydroxyacyl-CoA = a (2E)-enoyl-CoA + H2O [RHEA:16105]
  a 4-saturated-(3S)-3-hydroxyacyl-CoA = a (3E)-enoyl-CoA + H2O [RHEA:20724]
  a (3S)-3-hydroxyacyl-CoA + NAD(+) = a 3-oxoacyl-CoA + NADH + H(+) [RHEA:22432]
  (3S)-3-hydroxybutanoyl-CoA = (3R)-3-hydroxybutanoyl-CoA [RHEA:21760]
  Location: Cytoplasm
  Evidence for the pathway: by sequence model

Pathway: fatty acid beta-oxidation (lipid metabolism) in Salmonella paratyphi B (strain ATCC BAA-1250 / SPB7).
